Sperm acrosome-associated protein 5 (gene SPACA5, UniProt Q96QH8, HMDBP10635); also called Lysozyme-like protein 5, SLLP-X, Sperm-specific lysozyme-like protein X

Organism: Homo sapiens
Type: enzyme
EC: 3.2.1.17
Location: Secreted (Probable)
General function: Involved in lysozyme activity
Specific function: Hydrolysis of (1->4)-beta-linkages between N- acetylmuramic acid and N-acetyl-D-glucosamine residues in a peptidoglycan and between N-acetyl-D-glucosamine residues in chitodextrins
Domains: Lys (PF00062)

Associated metabolites
N-Acetyl-D-glucosamine

Gene Ontology
Function: hydrolase activity, hydrolyzing o-glycosyl compounds; hydrolase activity, acting on glycosyl bonds; lysozyme activity; catalytic activity; hydrolase activity
Process: cell wall macromolecule catabolic process; metabolic process; catabolic process

References
PMID 15772651, PMID 12975309, PMID 16382448